MNXR168132: aliphatic glucosinolate S-oxygenase

Reaction: a (Z)-omega-(methylsulfanyl)-N-sulfo-alkylhydroximate S-glucoside (MNXM1088854) + O2 (MNXM735438) + NADPH (MNXM738702) = a (Z)-omega-(methylsulfinyl)-alkyl-glucosinolate (MNXM1088855) + NADP(+) (MNXM5) + H2O (WATER)
Not balanced or not checked.
EC numbers: 1.14.13.237 (aliphatic glucosinolate S-oxygenase)

The same reaction in each source database:
- Rhea 42208: a (Z)-omega-(methylsulfanyl)-N-sulfo-alkylhydroximate S-glucoside + NADPH + O2 + H(+) = a (Z)-omega-(methylsulfinyl)-alkyl-glucosinolate + NADP(+) + H2O
